TMPOP2 (Homo sapiens): relations recorded in Comparative Toxicogenomics Database

TMPOP2 is affected by BKM120 [PMID 36139627]; sodium arsenite [PMID 34032870]; sotorasib [PMID 36139627]; trametinib [PMID 36139627].